Pathway figure: Adenosine receptor signaling pathway
Paper: Adenosine signaling in tumor-associated macrophages and targeting adenosine signaling for cancer therapy. Lei Yang, et al. Cancer Biol Med. 2024 Nov 15;21(11). PMC11667779, F2
Possible Homo sapiens genes, matched automatically to the figure's text: ADORA2A, ATP8A2, GNAS, GNAL, HSPG2, PLCE1, PLCZ1, PLCB1, PLCB2, PLCB3, PLCB4, PLCD1, PLCD3, PLCD4, PLCG1, PLCG2, PRKAR1A, PRKAR1B, PRKAR2A, PRKAR2B, PRKACA, PRKACB, PRKACG, PIK3CA, PIK3CB, PIK3CD, PIK3CG, PIK3R3, PIK3R4, PIK3R5, PIK3R6, PIK3R1, PIK3R2, MAPK1, MAPK3, MAPK11, MAPK12, MAPK13, MAPK14, MAPK8, MAPK9, MAPK10, CREB1, CREB3, CREB5, CREB3L1, CREB3L2, CREB3L3, CREB3L4, CREM, ATF1, ATF2, AKT1, AKT2, AKT3, PRRT2, PRKCA, PRKCB, PRKCD, PRKCE, PRKCG, PRKCH, PRKCI, PRKCQ, PRKCZ, PRKD3, CAMP

Caption: Adenosine receptor signaling pathway. A1R and A3R are coupled to Gi proteins, whereas A2AR and A2BR are coupled to Gs proteins. Grey line: activation of A2AR and A2BR leads to increased cyclic adenosine monophosphate (cAMP) production, while A1R and A3R trigger a decrease in cAMP production, which is involved in PKA-mediated phosphorylation of CREB. Blue line: in addition to the effects on the cAMP pathway, all four types of adenosine receptors also interact with PI3K/Akt and MAPK cascades. Red line: A2BR and A3R also activate PLC through Gq and are implicated in DAG/PKC and Ca2+ signaling. PLC, phospholipase C; IP3, inositol trisphosphate; DAG, diacylglycerol; PKC, protein kinase C; PI3K, phosphoinositide 3-kinase; Akt, protein kinase B; PKC, protein kinase C; MAPK, mitogen-activated protein kinase; cAMP, cyclic adenosine monophosphate; PKA, protein kinase A; CREB, cAMP-response element binding protein
